Organism: Rattus norvegicus
Source: miRTarBase
Content: experimentally tested microRNA to target interactions; genes are those of the organism named

Repressed targets with strong evidence (2):
- Tp53 (tumor protein p53): Western blot, Luciferase reporter assay (site AUAUAUCAAUUUCUUAUUUUACA, AUAUAUCAAUUUCUUAUUUACAC); PMID 20062521
- Bmp7 (bone morphogenetic protein 7): Immunohistochemistry, qRT-PCR, Western blot (site AGGGCUGUGUGUGUGUGUUACC); PMID 24898602

microRNA: rno-miR-30b-5p
